A drug

[Properties]
* Formula: C11H17NO3
* Exact mass: 211.1208
* Mol weight: 211.26

[Efficacy]
* Antihypotensive, alpha1-Adrenergic receptor agonist

[Targets]
* ADRA1

[Pathways of the targets]
* Calcium signaling pathway (hsa04020)
* Neuroactive ligand-receptor interaction (hsa04080)
* Adrenergic signaling in cardiomyocytes (hsa04261)
* Vascular smooth muscle contraction (hsa04270)

[Class]
* Cardiovascular agent
* DG01703  Cardiotonic
* DG01702  Phenethylamine cardiotonic
* DG01456  Adrenergic receptor agonist
* DG01450  alpha-Adrenergic receptor agonist
* DG01448  alpha1-Adrenergic receptor agonist

Name of this drug: Methoxamine (BAN)
KEGG drug D08201

[Classification]
* Anatomical Therapeutic Chemical (ATC) classification > C CARDIOVASCULAR SYSTEM > C01 CARDIAC THERAPY > C01C CARDIAC STIMULANTS EXCL. CARDIAC GLYCOSIDES > C01CA Adrenergic and dopaminergic agents > C01CA10 Methoxamine
* Drug groups > Cardiovascular agent > DG01703  Cardiotonic > DG01702  Phenethylamine cardiotonic > DG00219  Methoxamine
* Drug groups > Cardiovascular agent > DG01456  Adrenergic receptor agonist > DG01450  alpha-Adrenergic receptor agonist > DG01448  alpha1-Adrenergic receptor agonist > DG00219  Methoxamine
* Target-based classification of drugs > G Protein-coupled receptors > Rhodopsin family > Adrenaline > ADRA1

[Comment]
* Phenethylamine derivative
* Same as: C07513
* ATC code: C01CA10
* Chemical structure group: DG00219

[Cross-references]
* CAS: 390-28-3
* PubChem: 96024891
* ChEBI: 6839
* LigandBox: D08201
* NIKKAJI: J5.717G
